BioModels MODEL1112100000: Jönsson2005_WUSCHELexpression_ShootApicalMeristem (part 11 of 29)

Publication: PMID 15961462

This is a Systems Biology Markup Language (SBML) file, generated by MathSBML 2.5.13 (4 May 2006) 13-May-2006 20:05:11.205513. SBML is a form of XML, and most XML files will not display properly in an internet browser. To view the contents of an XML file use the "Page Source" or equivalent button on you browser.

1263. Production of A in Cell 251: (nothing) => Brusselator Variable A in Cell 251 [Cell 251]
   rate = a
1264. Production of A in Cell 252: (nothing) => Brusselator Variable A in Cell 252 [Cell 252]
   rate = a
1265. Production of A in Cell 253: (nothing) => Brusselator Variable A in Cell 253 [Cell 253]
   rate = a
1266. Removal of A in Cell 1: Brusselator Variable A in Cell 1 [Cell 1] => (nothing)
   modifier: Diffusible Wuschel Inhibitor in Cell 1 [Cell 1] (raises the rate)
   rate = A_1 * (beta + d * Y_1)
1267. Removal of A in Cell 2: Brusselator Variable A in Cell 2 [Cell 2] => (nothing)
   modifier: Diffusible Wuschel Inhibitor in Cell 2 [Cell 2] (raises the rate)
   rate = A_2 * (beta + d * Y_2)
1268. Removal of A in Cell 3: Brusselator Variable A in Cell 3 [Cell 3] => (nothing)
   modifier: Diffusible Wuschel Inhibitor in Cell 3 [Cell 3] (raises the rate)
   rate = A_3 * (beta + d * Y_3)
1269. Removal of A in Cell 4: Brusselator Variable A in Cell 4 [Cell 4] => (nothing)
   modifier: Diffusible Wuschel Inhibitor in Cell 4 [Cell 4] (raises the rate)
   rate = A_4 * (beta + d * Y_4)
1270. Removal of A in Cell 5: Brusselator Variable A in Cell 5 [Cell 5] => (nothing)
   modifier: Diffusible Wuschel Inhibitor in Cell 5 [Cell 5] (raises the rate)
   rate = A_5 * (beta + d * Y_5)
1271. Removal of A in Cell 6: Brusselator Variable A in Cell 6 [Cell 6] => (nothing)
   modifier: Diffusible Wuschel Inhibitor in Cell 6 [Cell 6] (raises the rate)
   rate = A_6 * (beta + d * Y_6)
1272. Removal of A in Cell 7: Brusselator Variable A in Cell 7 [Cell 7] => (nothing)
   modifier: Diffusible Wuschel Inhibitor in Cell 7 [Cell 7] (raises the rate)
   rate = A_7 * (beta + d * Y_7)
1273. Removal of A in Cell 8: Brusselator Variable A in Cell 8 [Cell 8] => (nothing)
   modifier: Diffusible Wuschel Inhibitor in Cell 8 [Cell 8] (raises the rate)
   rate = A_8 * (beta + d * Y_8)
1274. Removal of A in Cell 9: Brusselator Variable A in Cell 9 [Cell 9] => (nothing)
   modifier: Diffusible Wuschel Inhibitor in Cell 9 [Cell 9] (raises the rate)
   rate = A_9 * (beta + d * Y_9)
1275. Removal of A in Cell 10: Brusselator Variable A in Cell 10 [Cell 10] => (nothing)
   modifier: Diffusible Wuschel Inhibitor in Cell 10 [Cell 10] (raises the rate)
   rate = A_10 * (beta + d * Y_10)
1276. Removal of A in Cell 11: Brusselator Variable A in Cell 11 [Cell 11] => (nothing)
   modifier: Diffusible Wuschel Inhibitor in Cell 11 [Cell 11] (raises the rate)
   rate = A_11 * (beta + d * Y_11)
1277. Removal of A in Cell 12: Brusselator Variable A in Cell 12 [Cell 12] => (nothing)
   modifier: Diffusible Wuschel Inhibitor in Cell 12 [Cell 12] (raises the rate)
   rate = A_12 * (beta + d * Y_12)
1278. Removal of A in Cell 13: Brusselator Variable A in Cell 13 [Cell 13] => (nothing)
   modifier: Diffusible Wuschel Inhibitor in Cell 13 [Cell 13] (raises the rate)
   rate = A_13 * (beta + d * Y_13)
1279. Removal of A in Cell 14: Brusselator Variable A in Cell 14 [Cell 14] => (nothing)
   modifier: Diffusible Wuschel Inhibitor in Cell 14 [Cell 14] (raises the rate)
   rate = A_14 * (beta + d * Y_14)
1280. Removal of A in Cell 15: Brusselator Variable A in Cell 15 [Cell 15] => (nothing)
   modifier: Diffusible Wuschel Inhibitor in Cell 15 [Cell 15] (raises the rate)
   rate = A_15 * (beta + d * Y_15)
1281. Removal of A in Cell 16: Brusselator Variable A in Cell 16 [Cell 16] => (nothing)
   modifier: Diffusible Wuschel Inhibitor in Cell 16 [Cell 16] (raises the rate)
   rate = A_16 * (beta + d * Y_16)
1282. Removal of A in Cell 17: Brusselator Variable A in Cell 17 [Cell 17] => (nothing)
   modifier: Diffusible Wuschel Inhibitor in Cell 17 [Cell 17] (raises the rate)
   rate = A_17 * (beta + d * Y_17)
1283. Removal of A in Cell 18: Brusselator Variable A in Cell 18 [Cell 18] => (nothing)
   modifier: Diffusible Wuschel Inhibitor in Cell 18 [Cell 18] (raises the rate)
   rate = A_18 * (beta + d * Y_18)
1284. Removal of A in Cell 19: Brusselator Variable A in Cell 19 [Cell 19] => (nothing)
   modifier: Diffusible Wuschel Inhibitor in Cell 19 [Cell 19] (raises the rate)
   rate = A_19 * (beta + d * Y_19)
1285. Removal of A in Cell 20: Brusselator Variable A in Cell 20 [Cell 20] => (nothing)
   modifier: Diffusible Wuschel Inhibitor in Cell 20 [Cell 20] (raises the rate)
   rate = A_20 * (beta + d * Y_20)
1286. Removal of A in Cell 21: Brusselator Variable A in Cell 21 [Cell 21] => (nothing)
   modifier: Diffusible Wuschel Inhibitor in Cell 21 [Cell 21] (raises the rate)
   rate = A_21 * (beta + d * Y_21)
1287. Removal of A in Cell 22: Brusselator Variable A in Cell 22 [Cell 22] => (nothing)
   modifier: Diffusible Wuschel Inhibitor in Cell 22 [Cell 22] (raises the rate)
   rate = A_22 * (beta + d * Y_22)
1288. Removal of A in Cell 23: Brusselator Variable A in Cell 23 [Cell 23] => (nothing)
   modifier: Diffusible Wuschel Inhibitor in Cell 23 [Cell 23] (raises the rate)
   rate = A_23 * (beta + d * Y_23)
1289. Removal of A in Cell 24: Brusselator Variable A in Cell 24 [Cell 24] => (nothing)
   modifier: Diffusible Wuschel Inhibitor in Cell 24 [Cell 24] (raises the rate)
   rate = A_24 * (beta + d * Y_24)
1290. Removal of A in Cell 25: Brusselator Variable A in Cell 25 [Cell 25] => (nothing)
   modifier: Diffusible Wuschel Inhibitor in Cell 25 [Cell 25] (raises the rate)
   rate = A_25 * (beta + d * Y_25)
1291. Removal of A in Cell 26: Brusselator Variable A in Cell 26 [Cell 26] => (nothing)
   modifier: Diffusible Wuschel Inhibitor in Cell 26 [Cell 26] (raises the rate)
   rate = A_26 * (beta + d * Y_26)
1292. Removal of A in Cell 27: Brusselator Variable A in Cell 27 [Cell 27] => (nothing)
   modifier: Diffusible Wuschel Inhibitor in Cell 27 [Cell 27] (raises the rate)
   rate = A_27 * (beta + d * Y_27)
1293. Removal of A in Cell 28: Brusselator Variable A in Cell 28 [Cell 28] => (nothing)
   modifier: Diffusible Wuschel Inhibitor in Cell 28 [Cell 28] (raises the rate)
   rate = A_28 * (beta + d * Y_28)
1294. Removal of A in Cell 29: Brusselator Variable A in Cell 29 [Cell 29] => (nothing)
   modifier: Diffusible Wuschel Inhibitor in Cell 29 [Cell 29] (raises the rate)
   rate = A_29 * (beta + d * Y_29)
1295. Removal of A in Cell 30: Brusselator Variable A in Cell 30 [Cell 30] => (nothing)
   modifier: Diffusible Wuschel Inhibitor in Cell 30 [Cell 30] (raises the rate)
   rate = A_30 * (beta + d * Y_30)
1296. Removal of A in Cell 31: Brusselator Variable A in Cell 31 [Cell 31] => (nothing)
   modifier: Diffusible Wuschel Inhibitor in Cell 31 [Cell 31] (raises the rate)
   rate = A_31 * (beta + d * Y_31)
1297. Removal of A in Cell 32: Brusselator Variable A in Cell 32 [Cell 32] => (nothing)
   modifier: Diffusible Wuschel Inhibitor in Cell 32 [Cell 32] (raises the rate)
   rate = A_32 * (beta + d * Y_32)
1298. Removal of A in Cell 33: Brusselator Variable A in Cell 33 [Cell 33] => (nothing)
   modifier: Diffusible Wuschel Inhibitor in Cell 33 [Cell 33] (raises the rate)
   rate = A_33 * (beta + d * Y_33)
1299. Removal of A in Cell 34: Brusselator Variable A in Cell 34 [Cell 34] => (nothing)
   modifier: Diffusible Wuschel Inhibitor in Cell 34 [Cell 34] (raises the rate)
   rate = A_34 * (beta + d * Y_34)
1300. Removal of A in Cell 35: Brusselator Variable A in Cell 35 [Cell 35] => (nothing)
   modifier: Diffusible Wuschel Inhibitor in Cell 35 [Cell 35] (raises the rate)
   rate = A_35 * (beta + d * Y_35)
1301. Removal of A in Cell 36: Brusselator Variable A in Cell 36 [Cell 36] => (nothing)
   modifier: Diffusible Wuschel Inhibitor in Cell 36 [Cell 36] (raises the rate)
   rate = A_36 * (beta + d * Y_36)
1302. Removal of A in Cell 37: Brusselator Variable A in Cell 37 [Cell 37] => (nothing)
   modifier: Diffusible Wuschel Inhibitor in Cell 37 [Cell 37] (raises the rate)
   rate = A_37 * (beta + d * Y_37)
1303. Removal of A in Cell 38: Brusselator Variable A in Cell 38 [Cell 38] => (nothing)
   modifier: Diffusible Wuschel Inhibitor in Cell 38 [Cell 38] (raises the rate)
   rate = A_38 * (beta + d * Y_38)
1304. Removal of A in Cell 39: Brusselator Variable A in Cell 39 [Cell 39] => (nothing)
   modifier: Diffusible Wuschel Inhibitor in Cell 39 [Cell 39] (raises the rate)
   rate = A_39 * (beta + d * Y_39)
1305. Removal of A in Cell 40: Brusselator Variable A in Cell 40 [Cell 40] => (nothing)
   modifier: Diffusible Wuschel Inhibitor in Cell 40 [Cell 40] (raises the rate)
   rate = A_40 * (beta + d * Y_40)
1306. Removal of A in Cell 41: Brusselator Variable A in Cell 41 [Cell 41] => (nothing)
   modifier: Diffusible Wuschel Inhibitor in Cell 41 [Cell 41] (raises the rate)
   rate = A_41 * (beta + d * Y_41)
1307. Removal of A in Cell 42: Brusselator Variable A in Cell 42 [Cell 42] => (nothing)
   modifier: Diffusible Wuschel Inhibitor in Cell 42 [Cell 42] (raises the rate)
   rate = A_42 * (beta + d * Y_42)
1308. Removal of A in Cell 43: Brusselator Variable A in Cell 43 [Cell 43] => (nothing)
   modifier: Diffusible Wuschel Inhibitor in Cell 43 [Cell 43] (raises the rate)
   rate = A_43 * (beta + d * Y_43)
1309. Removal of A in Cell 44: Brusselator Variable A in Cell 44 [Cell 44] => (nothing)
   modifier: Diffusible Wuschel Inhibitor in Cell 44 [Cell 44] (raises the rate)
   rate = A_44 * (beta + d * Y_44)
1310. Removal of A in Cell 45: Brusselator Variable A in Cell 45 [Cell 45] => (nothing)
   modifier: Diffusible Wuschel Inhibitor in Cell 45 [Cell 45] (raises the rate)
   rate = A_45 * (beta + d * Y_45)
1311. Removal of A in Cell 46: Brusselator Variable A in Cell 46 [Cell 46] => (nothing)
   modifier: Diffusible Wuschel Inhibitor in Cell 46 [Cell 46] (raises the rate)
   rate = A_46 * (beta + d * Y_46)
1312. Removal of A in Cell 47: Brusselator Variable A in Cell 47 [Cell 47] => (nothing)
   modifier: Diffusible Wuschel Inhibitor in Cell 47 [Cell 47] (raises the rate)
   rate = A_47 * (beta + d * Y_47)
1313. Removal of A in Cell 48: Brusselator Variable A in Cell 48 [Cell 48] => (nothing)
   modifier: Diffusible Wuschel Inhibitor in Cell 48 [Cell 48] (raises the rate)
   rate = A_48 * (beta + d * Y_48)
1314. Removal of A in Cell 49: Brusselator Variable A in Cell 49 [Cell 49] => (nothing)
   modifier: Diffusible Wuschel Inhibitor in Cell 49 [Cell 49] (raises the rate)
   rate = A_49 * (beta + d * Y_49)
1315. Removal of A in Cell 50: Brusselator Variable A in Cell 50 [Cell 50] => (nothing)
   modifier: Diffusible Wuschel Inhibitor in Cell 50 [Cell 50] (raises the rate)
   rate = A_50 * (beta + d * Y_50)
1316. Removal of A in Cell 51: Brusselator Variable A in Cell 51 [Cell 51] => (nothing)
   modifier: Diffusible Wuschel Inhibitor in Cell 51 [Cell 51] (raises the rate)
   rate = A_51 * (beta + d * Y_51)
1317. Removal of A in Cell 52: Brusselator Variable A in Cell 52 [Cell 52] => (nothing)
   modifier: Diffusible Wuschel Inhibitor in Cell 52 [Cell 52] (raises the rate)
   rate = A_52 * (beta + d * Y_52)
1318. Removal of A in Cell 53: Brusselator Variable A in Cell 53 [Cell 53] => (nothing)
   modifier: Diffusible Wuschel Inhibitor in Cell 53 [Cell 53] (raises the rate)
   rate = A_53 * (beta + d * Y_53)
1319. Removal of A in Cell 54: Brusselator Variable A in Cell 54 [Cell 54] => (nothing)
   modifier: Diffusible Wuschel Inhibitor in Cell 54 [Cell 54] (raises the rate)
   rate = A_54 * (beta + d * Y_54)
1320. Removal of A in Cell 55: Brusselator Variable A in Cell 55 [Cell 55] => (nothing)
   modifier: Diffusible Wuschel Inhibitor in Cell 55 [Cell 55] (raises the rate)
   rate = A_55 * (beta + d * Y_55)
1321. Removal of A in Cell 56: Brusselator Variable A in Cell 56 [Cell 56] => (nothing)
   modifier: Diffusible Wuschel Inhibitor in Cell 56 [Cell 56] (raises the rate)
   rate = A_56 * (beta + d * Y_56)
1322. Removal of A in Cell 57: Brusselator Variable A in Cell 57 [Cell 57] => (nothing)
   modifier: Diffusible Wuschel Inhibitor in Cell 57 [Cell 57] (raises the rate)
   rate = A_57 * (beta + d * Y_57)
1323. Removal of A in Cell 58: Brusselator Variable A in Cell 58 [Cell 58] => (nothing)
   modifier: Diffusible Wuschel Inhibitor in Cell 58 [Cell 58] (raises the rate)
   rate = A_58 * (beta + d * Y_58)
1324. Removal of A in Cell 59: Brusselator Variable A in Cell 59 [Cell 59] => (nothing)
   modifier: Diffusible Wuschel Inhibitor in Cell 59 [Cell 59] (raises the rate)
   rate = A_59 * (beta + d * Y_59)
1325. Removal of A in Cell 60: Brusselator Variable A in Cell 60 [Cell 60] => (nothing)
   modifier: Diffusible Wuschel Inhibitor in Cell 60 [Cell 60] (raises the rate)
   rate = A_60 * (beta + d * Y_60)
1326. Removal of A in Cell 61: Brusselator Variable A in Cell 61 [Cell 61] => (nothing)
   modifier: Diffusible Wuschel Inhibitor in Cell 61 [Cell 61] (raises the rate)
   rate = A_61 * (beta + d * Y_61)
1327. Removal of A in Cell 62: Brusselator Variable A in Cell 62 [Cell 62] => (nothing)
   modifier: Diffusible Wuschel Inhibitor in Cell 62 [Cell 62] (raises the rate)
   rate = A_62 * (beta + d * Y_62)
1328. Removal of A in Cell 63: Brusselator Variable A in Cell 63 [Cell 63] => (nothing)
   modifier: Diffusible Wuschel Inhibitor in Cell 63 [Cell 63] (raises the rate)
   rate = A_63 * (beta + d * Y_63)
1329. Removal of A in Cell 64: Brusselator Variable A in Cell 64 [Cell 64] => (nothing)
   modifier: Diffusible Wuschel Inhibitor in Cell 64 [Cell 64] (raises the rate)
   rate = A_64 * (beta + d * Y_64)
1330. Removal of A in Cell 65: Brusselator Variable A in Cell 65 [Cell 65] => (nothing)
   modifier: Diffusible Wuschel Inhibitor in Cell 65 [Cell 65] (raises the rate)
   rate = A_65 * (beta + d * Y_65)
1331. Removal of A in Cell 66: Brusselator Variable A in Cell 66 [Cell 66] => (nothing)
   modifier: Diffusible Wuschel Inhibitor in Cell 66 [Cell 66] (raises the rate)
   rate = A_66 * (beta + d * Y_66)
1332. Removal of A in Cell 67: Brusselator Variable A in Cell 67 [Cell 67] => (nothing)
   modifier: Diffusible Wuschel Inhibitor in Cell 67 [Cell 67] (raises the rate)
   rate = A_67 * (beta + d * Y_67)
1333. Removal of A in Cell 68: Brusselator Variable A in Cell 68 [Cell 68] => (nothing)
   modifier: Diffusible Wuschel Inhibitor in Cell 68 [Cell 68] (raises the rate)
   rate = A_68 * (beta + d * Y_68)
1334. Removal of A in Cell 69: Brusselator Variable A in Cell 69 [Cell 69] => (nothing)
   modifier: Diffusible Wuschel Inhibitor in Cell 69 [Cell 69] (raises the rate)
   rate = A_69 * (beta + d * Y_69)
1335. Removal of A in Cell 70: Brusselator Variable A in Cell 70 [Cell 70] => (nothing)
   modifier: Diffusible Wuschel Inhibitor in Cell 70 [Cell 70] (raises the rate)
   rate = A_70 * (beta + d * Y_70)
1336. Removal of A in Cell 71: Brusselator Variable A in Cell 71 [Cell 71] => (nothing)
   modifier: Diffusible Wuschel Inhibitor in Cell 71 [Cell 71] (raises the rate)
   rate = A_71 * (beta + d * Y_71)
1337. Removal of A in Cell 72: Brusselator Variable A in Cell 72 [Cell 72] => (nothing)
   modifier: Diffusible Wuschel Inhibitor in Cell 72 [Cell 72] (raises the rate)
   rate = A_72 * (beta + d * Y_72)
1338. Removal of A in Cell 73: Brusselator Variable A in Cell 73 [Cell 73] => (nothing)
   modifier: Diffusible Wuschel Inhibitor in Cell 73 [Cell 73] (raises the rate)
   rate = A_73 * (beta + d * Y_73)
1339. Removal of A in Cell 74: Brusselator Variable A in Cell 74 [Cell 74] => (nothing)
   modifier: Diffusible Wuschel Inhibitor in Cell 74 [Cell 74] (raises the rate)
   rate = A_74 * (beta + d * Y_74)
1340. Removal of A in Cell 75: Brusselator Variable A in Cell 75 [Cell 75] => (nothing)
   modifier: Diffusible Wuschel Inhibitor in Cell 75 [Cell 75] (raises the rate)
   rate = A_75 * (beta + d * Y_75)
1341. Removal of A in Cell 76: Brusselator Variable A in Cell 76 [Cell 76] => (nothing)
   modifier: Diffusible Wuschel Inhibitor in Cell 76 [Cell 76] (raises the rate)
   rate = A_76 * (beta + d * Y_76)
1342. Removal of A in Cell 77: Brusselator Variable A in Cell 77 [Cell 77] => (nothing)
   modifier: Diffusible Wuschel Inhibitor in Cell 77 [Cell 77] (raises the rate)
   rate = A_77 * (beta + d * Y_77)
1343. Removal of A in Cell 78: Brusselator Variable A in Cell 78 [Cell 78] => (nothing)
   modifier: Diffusible Wuschel Inhibitor in Cell 78 [Cell 78] (raises the rate)
   rate = A_78 * (beta + d * Y_78)
1344. Removal of A in Cell 79: Brusselator Variable A in Cell 79 [Cell 79] => (nothing)
   modifier: Diffusible Wuschel Inhibitor in Cell 79 [Cell 79] (raises the rate)
   rate = A_79 * (beta + d * Y_79)
1345. Removal of A in Cell 80: Brusselator Variable A in Cell 80 [Cell 80] => (nothing)
   modifier: Diffusible Wuschel Inhibitor in Cell 80 [Cell 80] (raises the rate)
   rate = A_80 * (beta + d * Y_80)
1346. Removal of A in Cell 81: Brusselator Variable A in Cell 81 [Cell 81] => (nothing)
   modifier: Diffusible Wuschel Inhibitor in Cell 81 [Cell 81] (raises the rate)
   rate = A_81 * (beta + d * Y_81)
1347. Removal of A in Cell 82: Brusselator Variable A in Cell 82 [Cell 82] => (nothing)
   modifier: Diffusible Wuschel Inhibitor in Cell 82 [Cell 82] (raises the rate)
   rate = A_82 * (beta + d * Y_82)
1348. Removal of A in Cell 83: Brusselator Variable A in Cell 83 [Cell 83] => (nothing)
   modifier: Diffusible Wuschel Inhibitor in Cell 83 [Cell 83] (raises the rate)
   rate = A_83 * (beta + d * Y_83)
1349. Removal of A in Cell 84: Brusselator Variable A in Cell 84 [Cell 84] => (nothing)
   modifier: Diffusible Wuschel Inhibitor in Cell 84 [Cell 84] (raises the rate)
   rate = A_84 * (beta + d * Y_84)
1350. Removal of A in Cell 85: Brusselator Variable A in Cell 85 [Cell 85] => (nothing)
   modifier: Diffusible Wuschel Inhibitor in Cell 85 [Cell 85] (raises the rate)
   rate = A_85 * (beta + d * Y_85)
1351. Removal of A in Cell 86: Brusselator Variable A in Cell 86 [Cell 86] => (nothing)
   modifier: Diffusible Wuschel Inhibitor in Cell 86 [Cell 86] (raises the rate)
   rate = A_86 * (beta + d * Y_86)
1352. Removal of A in Cell 87: Brusselator Variable A in Cell 87 [Cell 87] => (nothing)
   modifier: Diffusible Wuschel Inhibitor in Cell 87 [Cell 87] (raises the rate)
   rate = A_87 * (beta + d * Y_87)
1353. Removal of A in Cell 88: Brusselator Variable A in Cell 88 [Cell 88] => (nothing)
   modifier: Diffusible Wuschel Inhibitor in Cell 88 [Cell 88] (raises the rate)
   rate = A_88 * (beta + d * Y_88)
1354. Removal of A in Cell 89: Brusselator Variable A in Cell 89 [Cell 89] => (nothing)
   modifier: Diffusible Wuschel Inhibitor in Cell 89 [Cell 89] (raises the rate)
   rate = A_89 * (beta + d * Y_89)
1355. Removal of A in Cell 90: Brusselator Variable A in Cell 90 [Cell 90] => (nothing)
   modifier: Diffusible Wuschel Inhibitor in Cell 90 [Cell 90] (raises the rate)
   rate = A_90 * (beta + d * Y_90)
1356. Removal of A in Cell 91: Brusselator Variable A in Cell 91 [Cell 91] => (nothing)
   modifier: Diffusible Wuschel Inhibitor in Cell 91 [Cell 91] (raises the rate)
   rate = A_91 * (beta + d * Y_91)
1357. Removal of A in Cell 92: Brusselator Variable A in Cell 92 [Cell 92] => (nothing)
   modifier: Diffusible Wuschel Inhibitor in Cell 92 [Cell 92] (raises the rate)
   rate = A_92 * (beta + d * Y_92)
1358. Removal of A in Cell 93: Brusselator Variable A in Cell 93 [Cell 93] => (nothing)
   modifier: Diffusible Wuschel Inhibitor in Cell 93 [Cell 93] (raises the rate)
   rate = A_93 * (beta + d * Y_93)
1359. Removal of A in Cell 94: Brusselator Variable A in Cell 94 [Cell 94] => (nothing)
   modifier: Diffusible Wuschel Inhibitor in Cell 94 [Cell 94] (raises the rate)
   rate = A_94 * (beta + d * Y_94)
1360. Removal of A in Cell 95: Brusselator Variable A in Cell 95 [Cell 95] => (nothing)
   modifier: Diffusible Wuschel Inhibitor in Cell 95 [Cell 95] (raises the rate)
   rate = A_95 * (beta + d * Y_95)
1361. Removal of A in Cell 96: Brusselator Variable A in Cell 96 [Cell 96] => (nothing)
   modifier: Diffusible Wuschel Inhibitor in Cell 96 [Cell 96] (raises the rate)
   rate = A_96 * (beta + d * Y_96)
1362. Removal of A in Cell 97: Brusselator Variable A in Cell 97 [Cell 97] => (nothing)
   modifier: Diffusible Wuschel Inhibitor in Cell 97 [Cell 97] (raises the rate)
   rate = A_97 * (beta + d * Y_97)
1363. Removal of A in Cell 98: Brusselator Variable A in Cell 98 [Cell 98] => (nothing)
   modifier: Diffusible Wuschel Inhibitor in Cell 98 [Cell 98] (raises the rate)
   rate = A_98 * (beta + d * Y_98)
1364. Removal of A in Cell 99: Brusselator Variable A in Cell 99 [Cell 99] => (nothing)
   modifier: Diffusible Wuschel Inhibitor in Cell 99 [Cell 99] (raises the rate)
   rate = A_99 * (beta + d * Y_99)
1365. Removal of A in Cell 100: Brusselator Variable A in Cell 100 [Cell 100] => (nothing)
   modifier: Diffusible Wuschel Inhibitor in Cell 100 [Cell 100] (raises the rate)
   rate = A_100 * (beta + d * Y_100)
1366. Removal of A in Cell 101: Brusselator Variable A in Cell 101 [Cell 101] => (nothing)
   modifier: Diffusible Wuschel Inhibitor in Cell 101 [Cell 101] (raises the rate)
   rate = A_101 * (beta + d * Y_101)
1367. Removal of A in Cell 102: Brusselator Variable A in Cell 102 [Cell 102] => (nothing)
   modifier: Diffusible Wuschel Inhibitor in Cell 102 [Cell 102] (raises the rate)
   rate = A_102 * (beta + d * Y_102)
1368. Removal of A in Cell 103: Brusselator Variable A in Cell 103 [Cell 103] => (nothing)
   modifier: Diffusible Wuschel Inhibitor in Cell 103 [Cell 103] (raises the rate)
   rate = A_103 * (beta + d * Y_103)
1369. Removal of A in Cell 104: Brusselator Variable A in Cell 104 [Cell 104] => (nothing)
   modifier: Diffusible Wuschel Inhibitor in Cell 104 [Cell 104] (raises the rate)
   rate = A_104 * (beta + d * Y_104)
1370. Removal of A in Cell 105: Brusselator Variable A in Cell 105 [Cell 105] => (nothing)
   modifier: Diffusible Wuschel Inhibitor in Cell 105 [Cell 105] (raises the rate)
   rate = A_105 * (beta + d * Y_105)
1371. Removal of A in Cell 106: Brusselator Variable A in Cell 106 [Cell 106] => (nothing)
   modifier: Diffusible Wuschel Inhibitor in Cell 106 [Cell 106] (raises the rate)
   rate = A_106 * (beta + d * Y_106)
1372. Removal of A in Cell 107: Brusselator Variable A in Cell 107 [Cell 107] => (nothing)
   modifier: Diffusible Wuschel Inhibitor in Cell 107 [Cell 107] (raises the rate)
   rate = A_107 * (beta + d * Y_107)
1373. Removal of A in Cell 108: Brusselator Variable A in Cell 108 [Cell 108] => (nothing)
   modifier: Diffusible Wuschel Inhibitor in Cell 108 [Cell 108] (raises the rate)
   rate = A_108 * (beta + d * Y_108)
1374. Removal of A in Cell 109: Brusselator Variable A in Cell 109 [Cell 109] => (nothing)
   modifier: Diffusible Wuschel Inhibitor in Cell 109 [Cell 109] (raises the rate)
   rate = A_109 * (beta + d * Y_109)
1375. Removal of A in Cell 110: Brusselator Variable A in Cell 110 [Cell 110] => (nothing)
   modifier: Diffusible Wuschel Inhibitor in Cell 110 [Cell 110] (raises the rate)
   rate = A_110 * (beta + d * Y_110)
1376. Removal of A in Cell 111: Brusselator Variable A in Cell 111 [Cell 111] => (nothing)
   modifier: Diffusible Wuschel Inhibitor in Cell 111 [Cell 111] (raises the rate)
   rate = A_111 * (beta + d * Y_111)
1377. Removal of A in Cell 112: Brusselator Variable A in Cell 112 [Cell 112] => (nothing)
   modifier: Diffusible Wuschel Inhibitor in Cell 112 [Cell 112] (raises the rate)
   rate = A_112 * (beta + d * Y_112)
1378. Removal of A in Cell 113: Brusselator Variable A in Cell 113 [Cell 113] => (nothing)
   modifier: Diffusible Wuschel Inhibitor in Cell 113 [Cell 113] (raises the rate)
   rate = A_113 * (beta + d * Y_113)
1379. Removal of A in Cell 114: Brusselator Variable A in Cell 114 [Cell 114] => (nothing)
   modifier: Diffusible Wuschel Inhibitor in Cell 114 [Cell 114] (raises the rate)
   rate = A_114 * (beta + d * Y_114)
1380. Removal of A in Cell 115: Brusselator Variable A in Cell 115 [Cell 115] => (nothing)
   modifier: Diffusible Wuschel Inhibitor in Cell 115 [Cell 115] (raises the rate)
   rate = A_115 * (beta + d * Y_115)
1381. Removal of A in Cell 116: Brusselator Variable A in Cell 116 [Cell 116] => (nothing)
   modifier: Diffusible Wuschel Inhibitor in Cell 116 [Cell 116] (raises the rate)
   rate = A_116 * (beta + d * Y_116)
1382. Removal of A in Cell 117: Brusselator Variable A in Cell 117 [Cell 117] => (nothing)
   modifier: Diffusible Wuschel Inhibitor in Cell 117 [Cell 117] (raises the rate)
   rate = A_117 * (beta + d * Y_117)
1383. Removal of A in Cell 118: Brusselator Variable A in Cell 118 [Cell 118] => (nothing)
   modifier: Diffusible Wuschel Inhibitor in Cell 118 [Cell 118] (raises the rate)
   rate = A_118 * (beta + d * Y_118)
1384. Removal of A in Cell 119: Brusselator Variable A in Cell 119 [Cell 119] => (nothing)
   modifier: Diffusible Wuschel Inhibitor in Cell 119 [Cell 119] (raises the rate)
   rate = A_119 * (beta + d * Y_119)
1385. Removal of A in Cell 120: Brusselator Variable A in Cell 120 [Cell 120] => (nothing)
   modifier: Diffusible Wuschel Inhibitor in Cell 120 [Cell 120] (raises the rate)
   rate = A_120 * (beta + d * Y_120)
1386. Removal of A in Cell 121: Brusselator Variable A in Cell 121 [Cell 121] => (nothing)
   modifier: Diffusible Wuschel Inhibitor in Cell 121 [Cell 121] (raises the rate)
   rate = A_121 * (beta + d * Y_121)
1387. Removal of A in Cell 122: Brusselator Variable A in Cell 122 [Cell 122] => (nothing)
   modifier: Diffusible Wuschel Inhibitor in Cell 122 [Cell 122] (raises the rate)
   rate = A_122 * (beta + d * Y_122)
1388. Removal of A in Cell 123: Brusselator Variable A in Cell 123 [Cell 123] => (nothing)
   modifier: Diffusible Wuschel Inhibitor in Cell 123 [Cell 123] (raises the rate)
   rate = A_123 * (beta + d * Y_123)
1389. Removal of A in Cell 124: Brusselator Variable A in Cell 124 [Cell 124] => (nothing)
   modifier: Diffusible Wuschel Inhibitor in Cell 124 [Cell 124] (raises the rate)
   rate = A_124 * (beta + d * Y_124)
1390. Removal of A in Cell 125: Brusselator Variable A in Cell 125 [Cell 125] => (nothing)
   modifier: Diffusible Wuschel Inhibitor in Cell 125 [Cell 125] (raises the rate)
   rate = A_125 * (beta + d * Y_125)
1391. Removal of A in Cell 126: Brusselator Variable A in Cell 126 [Cell 126] => (nothing)
   modifier: Diffusible Wuschel Inhibitor in Cell 126 [Cell 126] (raises the rate)
   rate = A_126 * (beta + d * Y_126)
1392. Removal of A in Cell 127: Brusselator Variable A in Cell 127 [Cell 127] => (nothing)
   modifier: Diffusible Wuschel Inhibitor in Cell 127 [Cell 127] (raises the rate)
   rate = A_127 * (beta + d * Y_127)
1393. Removal of A in Cell 128: Brusselator Variable A in Cell 128 [Cell 128] => (nothing)
   modifier: Diffusible Wuschel Inhibitor in Cell 128 [Cell 128] (raises the rate)
   rate = A_128 * (beta + d * Y_128)
1394. Removal of A in Cell 129: Brusselator Variable A in Cell 129 [Cell 129] => (nothing)
   modifier: Diffusible Wuschel Inhibitor in Cell 129 [Cell 129] (raises the rate)
   rate = A_129 * (beta + d * Y_129)
1395. Removal of A in Cell 130: Brusselator Variable A in Cell 130 [Cell 130] => (nothing)
   modifier: Diffusible Wuschel Inhibitor in Cell 130 [Cell 130] (raises the rate)
   rate = A_130 * (beta + d * Y_130)
1396. Removal of A in Cell 131: Brusselator Variable A in Cell 131 [Cell 131] => (nothing)
   modifier: Diffusible Wuschel Inhibitor in Cell 131 [Cell 131] (raises the rate)
   rate = A_131 * (beta + d * Y_131)
1397. Removal of A in Cell 132: Brusselator Variable A in Cell 132 [Cell 132] => (nothing)
   modifier: Diffusible Wuschel Inhibitor in Cell 132 [Cell 132] (raises the rate)
   rate = A_132 * (beta + d * Y_132)
1398. Removal of A in Cell 133: Brusselator Variable A in Cell 133 [Cell 133] => (nothing)
   modifier: Diffusible Wuschel Inhibitor in Cell 133 [Cell 133] (raises the rate)
   rate = A_133 * (beta + d * Y_133)
1399. Removal of A in Cell 134: Brusselator Variable A in Cell 134 [Cell 134] => (nothing)
   modifier: Diffusible Wuschel Inhibitor in Cell 134 [Cell 134] (raises the rate)
   rate = A_134 * (beta + d * Y_134)
1400. Removal of A in Cell 135: Brusselator Variable A in Cell 135 [Cell 135] => (nothing)
   modifier: Diffusible Wuschel Inhibitor in Cell 135 [Cell 135] (raises the rate)
   rate = A_135 * (beta + d * Y_135)
1401. Removal of A in Cell 136: Brusselator Variable A in Cell 136 [Cell 136] => (nothing)
   modifier: Diffusible Wuschel Inhibitor in Cell 136 [Cell 136] (raises the rate)
   rate = A_136 * (beta + d * Y_136)
1402. Removal of A in Cell 137: Brusselator Variable A in Cell 137 [Cell 137] => (nothing)
   modifier: Diffusible Wuschel Inhibitor in Cell 137 [Cell 137] (raises the rate)
   rate = A_137 * (beta + d * Y_137)
1403. Removal of A in Cell 138: Brusselator Variable A in Cell 138 [Cell 138] => (nothing)
   modifier: Diffusible Wuschel Inhibitor in Cell 138 [Cell 138] (raises the rate)
   rate = A_138 * (beta + d * Y_138)
1404. Removal of A in Cell 139: Brusselator Variable A in Cell 139 [Cell 139] => (nothing)
   modifier: Diffusible Wuschel Inhibitor in Cell 139 [Cell 139] (raises the rate)
   rate = A_139 * (beta + d * Y_139)
1405. Removal of A in Cell 140: Brusselator Variable A in Cell 140 [Cell 140] => (nothing)
   modifier: Diffusible Wuschel Inhibitor in Cell 140 [Cell 140] (raises the rate)
   rate = A_140 * (beta + d * Y_140)
1406. Removal of A in Cell 141: Brusselator Variable A in Cell 141 [Cell 141] => (nothing)
   modifier: Diffusible Wuschel Inhibitor in Cell 141 [Cell 141] (raises the rate)
   rate = A_141 * (beta + d * Y_141)
1407. Removal of A in Cell 142: Brusselator Variable A in Cell 142 [Cell 142] => (nothing)
   modifier: Diffusible Wuschel Inhibitor in Cell 142 [Cell 142] (raises the rate)
   rate = A_142 * (beta + d * Y_142)
1408. Removal of A in Cell 143: Brusselator Variable A in Cell 143 [Cell 143] => (nothing)
   modifier: Diffusible Wuschel Inhibitor in Cell 143 [Cell 143] (raises the rate)
   rate = A_143 * (beta + d * Y_143)